thymine degradation

Organism: Arabidopsis thaliana
Source: AraCyc 15.0

Identifier: PWY-6430
Synonyms: uracil degradation (reductive)
Pathway class: Pyrimidine Nucleobase Degradation
Evidence: experimental
References: PMID 16655478, 16656066

Summary:
General Background

Pyrimidines can be catabolized through three different pathways. The best characterized is the reductive pathway (this pathway and uracil degradation II (reductive)) in which pyrimidines are reduced toβ-amino acids, CO2 and ammonia. The pathway is found in mammals, plants, some fungi and microorganisms [PMID 13428755, 13416173, 16656066, 16655478, 10656811]. The oxidative pathway (see uracil degradation I (oxidative)) is only found in a few bacterial species and has not been characterized nearly as well. In it uracil is converted to urea and malonate via barbiturate [PMID 12981104, 14955523]. A third pathway has recently been discovered in E. coli and other bacteria, but has not been characterized yet [PMID 16540542].

About This Pathway

Some bacterial species are known to catabolize pyrimidines via a reductive pathway leading to the production of β-amino acids. The reductive pathway has been observed in various microorganisms including Clostridium uracilicum [PMID 13416173, 13416174], Acidovorax facilis [PMID 4986615], Escherichia coli B [PMID 3553866], Pseudomonas aeruginosa [PMID 1903745], Ralstonia pickettii [PMID 7710277], Pseudomonas stutzeri, Pseudomonas putida [PMID 11759049], Burkholderia cepacia, Salmonella enterica enterica serovar Typhimurium [PMID 3926948] and Brevibacillus agri [PMID 12670488]. 

The reductive pathway of thymine is essentially the same in mammalian tissues [PMID 12981074, 13428755]. The product of the pathway, (R)-3-amino-2-methylpropanoate, is is a non-protein amino acid [PMID 4841987]. The stereoisomer of this compound, (S)-3-amino-2-methylpropanoate, is produced via the degradation of L-valine (see valine degradation I). While the (S) isomer is reabsorbed into the plasma, the (R) isomer is eliminated in urine [PMID 4841987, 6945923].

The pathway proceeds in three sequential enzymatic steps. The first enzyme is (NADP)-dependent dihydropyrimidine dehydrogenase (EC 1.3.1.2), which catalyzes the reversible reduction of both uracil and thymine to 5,6-dihydrouracil and 5,6-dihydrothymine, respectively. The second enzyme, dihydropyrimidinase (EC 3.5.2.2) performs reversible hydrolytic ring-opening of 5,6-dihydrouracil and 5,6-dihydrothymine to 3-ureidopropionate and 3-ureido-isobutyrate, respectively. Finally, 3-amino-isobutyrate synthase / β-alanine synthase (EC 3.5.1.6) catalyzes the irreversible hydrolysis of 3-ureidopropionate and 3-ureido-isobutyrate to β-alanine and 3-amino-isobutyrate, respectively, in a reaction that produces ammonium and carbon dioxide.

Reactions in order:
1. thymine + NADPH + H+ => 5,6-dihydrothymine + NADP+ (EC 1.3.1.2; RXN-11209)
   no enzyme is linked to this step in the database
2. 5,6-dihydrothymine + H2O => (R)-3-ureido-isobutanoate + H+ (EC 3.5.2.2; RXN-11211)
   no enzyme is linked to this step in the database
3. (R)-3-ureido-isobutanoate + H2O + 2 H+ => (R)-3-amino-2-methylpropanoate + ammonium + CO2 (EC 3.5.1.6; RXN-11210)
   no enzyme is linked to this step in the database
